# conjugal transfer pilus assembly protein TraK
KEGG ortholog K12066
Symbol: traK

## Functional classification
KEGG Orthology (KO) > Brite Hierarchies > Protein families: signaling and cellular processes > Secretion system
Secretion system > Type IV secretion system > Conjugal transfer pilus assembly protein

## Cross-references
TC: 3.A.7.11.1

## References
Hamilton HL et al. Neisseria gonorrhoeae secretes chromosomal DNA via a novel type IV secretion system. Mol Microbiol 55:1704-21 (2005) doi:10.1111/j.1365-2958.2005.04521.x
